The Outer Membrane Protein Secreting Main Terminal Branch (MTB) Family (TC 3.A.15)
============================================================

Transporter Classification Database family. Class 3: Primary Active Transporters; subclass 3.A: P-P-bond-hydrolysis-driven transporters.

The MTB family (also called Type II secretion systems) corresponds to the PulEF/OutEF/ExeEF/XpsEF/XcpRS families of Swiss Prot. They are constituents of the pilin/fimbrilin exporters as well as the main terminal branch of the general secretory pathway (GSP; TC #3.A.5) of Gram-negative bacteria McLaughlin et al. 2012. Type IV pilins are probably exported via these systems. Two of these proteins, PulE and PulF, are homologous to the ComGA and ComGB proteins of the competence system in Bacillus subtilis (TC #3.A.14). It has also been reported that components of MTB systems function in natural transformation in Campylobacter jejuni (Wiesner et al., 2003). Specific MTB systems may therefore be capable of DNA uptake as well as (or instead of) protein export.

The MTB is complex, consisting of at least 14 proteins that somehow function in the ATP- and/or pmf-energized transport of exoproteins from the periplasm across the outer membrane to the external milieu. The best characterized MTB system is the pullulanase secretion system of Klebsiella oxytoca, but several other MTB complexes have been characterized. The actual integral outer membrane protein porin of this system is the PulD secretin (the product of the pulD gene), a member of the Secretin family (TC #1.B.22).

All of the other constituents of the MTB are either integral constituents of the inner membrane (PulC, F, G, H, I, J, K, M, N and O), a peripheral constituent of the inner membrane (PulE) or in one case, a peripheral outer membrane lipoprotein which probably functions as a secretin-specific chaperone protein (PulS). One of the inner membrane proteins (PulO) is a peptidase/N-methyl transferase that processes precursors of PulG, H, I and J. PulE is an ATP-binding ATPase/kinase that exhibits an essential zinc-finger motif, while PulL is required for PulE to associate with the membrane. These proteins probably form a trans-periplasmic complex called the 'secreton' that (1) recognizes the substrate proteins in the periplasm, (2) energizes transport across the outer membrane using the pmf and/or ATP, and (3) controls opening of the PulD pore. Others may be involved in secreton assembly. Some reports have led to the suggestion that both ATP and the pmf energize the MTB for exoprotein export. However, other reports have suggested that the pmf alone energizes secretion, and ATP functions in assembly of the complex. Regardless, the substrate protein folds in the periplasm prior to transport across the outer membrane. The secretion signal may be contained in the tertiary conformation of the native protein, or multiple signals may be present.

Membrane-associated ATPases constitute essential elements common to most secretion machineries in Gram-negative bacteria. How ATP hydrolysis by these ATPases is coupled to secretion remains unclear. Shiue et al., (2007) identified R286 as a key residue in the type II secretion system (T2SS) ATPase XpsE of Xanthomonas campestris that plays a pivotal role in coupling ATP hydrolysis to protein translocation. Mutation of R286 to alanine made XpsE hydrolyse ATP at a rate five times that of the wild-type XpsE. Yet the mutant is non-functional in protein secretion via T2SS. Because R286 is conserved among members of the secretion NTPase superfamily, Shiue et al., (2007) speculated that its equivalent in other homologues plays a critical energy coupling role for T2SS, type IV pilus assembly and type IV secretion systems.

PulD homologues are numerous and include outer membrane proteins of Gram-negative bacteria of the Secretin family (TC #1.B.22). These proteins include (1) outer membrane secretins of the Type III secretory pathway (TC #3.A.6) (e.g., YscC of Yersinia enterocolitica; spQ01244), (2) fimbrial export proteins (e.g., PilQ of Pseudomonas aeruginosa; spP34750), (3) DNA uptake competence proteins (e.g., ComE of Haemophilus influenzae; spP31772), and (4) certain bacteriophage-encoded proteins (e.g., Gene IV protein, GP14, of phage f1; spP03666). PulD homologues form homomultimeric ring structures (10-20 subunits/complex, probably as a dodecamer) with large central pores (internal diameters of 50-100 Å).

PulL is 26% identical to EspL of Vibrio cholerae, and PulM is 27% identical to EspM. EspL and M are parts of a 12-component cholerae toxin type II secretion system. EspL (P45782; 407aas; 2TMSs) and EspM (P41851; 165aas; 2TMSs) are both inner membrane proteins that form dimers and interact with each other (Johnson et al., 2007).

ype IV pili are long thin surface-displayed polymers of the pilin subunit that are present in a diverse group of bacteria. These multifunctional filaments are critical to virulence for pathogens such as Vibrio cholerae, which use them to form microcolonies and to secrete the colonization factor TcpF. The type IV pili are assembled from pilin subunits by a complex inner membrane machinery. The core component of the type IV pilus-assembly platform is an integral inner membrane protein belonging to the GspF superfamily of secretion proteins. These proteins convert chemical energy from ATP hydrolysis by an assembly ATPase on the cytoplasmic side of the inner membrane to mechanical energy for extrusion of the growing pilus filament out of the inner membrane (Kolappan and Craig 2013). Most GspF-family inner membrane core proteins are predicted to have N-terminal and central cytoplasmic domains, cyto1 and cyto2, and three transmembrane segments, TM1, TM2 and TM3. Cyto2 and TM3 represent an internal repeat of cyto1 and TM1. The 1.88 Å resolution crystal structure of the cyto1 domain of V. cholerae TcpE has been solved (Kolappan and Craig 2013). It is required for assembly of the toxin-coregulated pilus. This domain folds as a monomeric six-helix bundle with a positively charged membrane-interaction face at one end and a hydrophobic groove at the other end that may serve as a binding site for partner proteins in the pilus-assembly complex.

The generalized reaction catalyzed by the MTB is:

folded protein (periplasm) + pmf + ATP → folded protein (extracytoplasmic space)